# HDAC4-ERK2 complex

Organism: Homo sapiens
Source: CORUM
Purification: anti tag coimmunoprecipitation
Reference: PMID 11114188

Subunits (2):
- HDAC4 (histone deacetylase 4): Histone deacetylase 4
- MAPK1 (mitogen-activated protein kinase 1): Mitogen-activated protein kinase 1

Functions: MAPK cascade; nucleus; DNA topological change; regulation of DNA-templated transcription; chromosome organization; regulation of RNA biosynthetic process
